RRAGD
Type: protein
Organism: Homo sapiens
Identifier: Q9NQL2
Protein name: Ras-related GTP-binding protein D

Curated causal relations that act on it:
FLCN (Folliculin) up-regulates the activity of RRAGD as a GTPase-activating protein.
  Evidence (PMID 24095279; Homo sapiens, HEK-293 cell): The folliculin tumor suppressor is a GAP for the RagC/D GTPases that signal amino acid levels to mTORC1 [..} RagC/D is a key regulator of the interaction of mTORC1 with the Rag heterodimer and that, unexpectedly, RagC/D must be GDP-bound for the interaction to occur